Pathway figure: An Oxygen-Sensing Mechanism in Plants Mediated by Group VII ERF TFs.Under normoxic conditions, constitutively expressed ERFs, such as RAP2.12, form a complex with membrane-bound ACBPs
Paper: Plant Oxygen Sensing Is Mediated by the N-End Rule Pathway: A Milestone in Plant Anaerobiosis. Rashmi Sasidharan, et al. Plant Cell. 2011 Dec;23(12):4173-4183. PMC3269858, F2

Caption: An Oxygen-Sensing Mechanism in Plants Mediated by Group VII ERF TFs.Under normoxic conditions, constitutively expressed ERFs, such as RAP2.12, form a complex with membrane-bound ACBPs. ACBP-ERF complexes could also occur in the cytoplasm. In such complexes, oxidation of the N-terminal Cys of these ERFs, which targets them for degradation by the N-end rule pathway, might be prevented. When oxygen concentrations fall, ERFs move to the nucleus to induce hypoxia-responsive gene expression. It is not clear whether hypoxia triggers ERF dissociation from ACBPs. Hypoxia also induces expression of other ERFs, such as HRE1 and HRE2, which could then induce their downstream target genes. Upon reoxygenation, the oxidation of N-terminal Cys of these ERFs would target them for degradation, and this would switch off the hypoxia response.
